Possible Homo sapiens genes, matched automatically to the figure's text: IKBKG, CHUK, IKBKB, CD40, ARHGEF7, ASCC1, H3P40, RELA, SYT1, GORASP1, WNK1, NFKB1, IKBKE, TBK1, CUX1, NFKB2, OAS3, PMEL, SART3, TPX2, SND1, ASCC2, RELB, PHLDA1, MIR448

Caption: NF-κβ signaling pathway and miRNAs that are involved
Paper: Unraveling the Potential of miRNAs from CSCs as an Emerging Clinical Tool for Breast Cancer Diagnosis and Prognosis. Raquel Nogueras Pérez, et al. Int J Mol Sci. 2023 Nov;24(21). PMC10647353, F7
Pathway figure: Unraveling the Potential of miRNAs from CSCs as an Emerging Clinical Tool for Breast Cancer Diagnosis and Prognosis
